RECON1: Pyruvate Metabolism
Organism: Homo sapiens
31 reactions and 40 genes.

1. Acetyl-CoA hydrolase (ACOAH), EC 3.1.2.1
   Acetyl-CoA + H2O -> Acetate + CoA + H+  (cytosol)
   Genes: ACOT12

2. Acetone monooxygenase (ACTNMO)
   Acetone + H+ + NADPH + O2 -> Acetol cytosol + H2O + NADP+  (cytosol)
   Genes: CYP2E1

3. Acetol monooxygenase (ACTLMO)
   Acetol cytosol + H+ + NADPH + O2 -> 2 H2O + Methylglyoxal + NADP+  (cytosol)
   Genes: CYP2E1

4. Aldose reductase (methylglyoxal) (ALR2), EC 1.1.1.-
   H+ + Methylglyoxal + NADPH -> Acetol cytosol + NADP+  (cytosol)
   Genes: AKR1A1 or AKR1A1 or AKR7A2 or AKR1B1

5. Aldose reductase (acetol) (ALR3)
   Acetol cytosol + H+ + NADPH -> (S)-Propane-1,2-diol + NADP+  (cytosol)
   Genes: AKR7A2 or AKR1B1 or AKR1A1 or AKR1A1

6. Lacaldehyde reductase (S-propane-1,2-diol forming) (LCARS), EC 1.1.1.77
   (S)-Propane-1,2-diol + NAD+ -> H+ + L-Lactaldehyde + NADH  (cytosol)
   Genes: ADH1C or ADH5 or PTGR3 or PTGR3 or ADH6 or ADH1B or ADH7 or ADHFE1 or ADH4 or ADH1A or (ADH1C and ADH1B) or (ADH1B and ADH1A) or (ADH1C and ADH1A)

7. Alcohol dehydrogenase (L-lactaldehyde) (ALCD22_L), EC 1.1.1.6, 1.1.1.21, 1.1.1.78
   L-Lactaldehyde + NAD+ -> H+ + Methylglyoxal + NADH  (cytosol)
   Genes: (ADH1A and ADH1C) or ADH7 or ADH1B or (ADH1A and ADH1B) or ADH5 or ADH1A or PTGR3 or ADH1C or ADHFE1 or (ADH1C and ADH1B) or ADH6 or PTGR3 or ADH4

8. Lactoylglutathione lyase (LGTHL), EC 4.4.1.5
   Reduced glutathione + Methylglyoxal -> (R)-S-Lactoylglutathione  (cytosol)
   Genes: GLO1

9. Hydroxyacylglutathione hydrolase (GLYOX), EC 3.1.2.6
   H2O + (R)-S-Lactoylglutathione -> Reduced glutathione + H+ + D-Lactate  (cytosol)
   Genes: HAGHL or HAGHL or HAGH

10. D-Lactaldehyde NAD+ oxidoreductase (glutathione-formylating) (LALDO)
   Reduced glutathione + D-Lactaldehyde + NAD+ <-> H+ + (R)-S-Lactoylglutathione + NADH  (cytosol)
   Genes: ADH5

11. D-lactate dehydrogenase (LDH_D), EC 1.1.1.28
   D-Lactate + NAD+ <-> H+ + NADH + Pyruvate  (cytosol)
   Genes: LDHD or LDHD

12. D-lactaldehyde dehydrogenase (LALDD)
   D-Lactaldehyde + NADP+ <-> H+ + Methylglyoxal + NADPH  (cytosol)
   Genes: GRHPR

13. D-Lactaldehyde:NADP+ 1-oxidoreductase (LALDO2)
   H+ + Methylglyoxal + NADPH -> D-Lactaldehyde + NADP+  (cytosol)
   Genes: AKR7A2 or AKR1B1 or AKR1A1 or AKR1A1

14. Alcohol dehydrogenase (D-lactaldehyde) (ALCD22_D)
   D-Lactaldehyde + NAD+ -> H+ + Methylglyoxal + NADH  (cytosol)
   Genes: ADH5 or (ADH1A and ADH1B) or ADH1A or ADH1B or ADH7 or (ADH1A and ADH1C) or ADH4 or PTGR3 or ADH6 or ADHFE1 or (ADH1B and ADH1C) or PTGR3 or ADH1C

15. D-Lactaldehyde:NAD+ 1-oxidoreductase (LALDO2x), EC 1.1.1.79, 1.1.1.78
   H+ + Methylglyoxal + NADH -> D-Lactaldehyde + NAD+  (cytosol)
   Genes: AKR7A2

16. Lactaldehyde dehydrogenase (LCADi_D), EC 1.2.1.3, 1.2.1.23
   H2O + D-Lactaldehyde + NAD+ -> 2 H+ + D-Lactate + NADH  (cytosol)
   Genes: ALDH3A2 or ALDH3B2 or ALDH1A3 or ALDH9A1 or ALDH3A1 or ALDH1A1 or ALDH3B1 or ALDH1A2 or ALDH1A2 or ALDH1A2 or ALDH7A1

17. Lacaldehyde reductase (R-propane-1,2-diol forming) (LCARR), EC 1.1.1.77
   H+ + D-Lactaldehyde + NADH -> (R)-Propane-1,2-diol + NAD+  (cytosol)
   Genes: AKR7A2

18. Alcohol dehydrogenase (D-1,2-propanediol) (ALCD21_D), EC 1.1.1.77
   (R)-Propane-1,2-diol + NAD+ -> H+ + D-Lactaldehyde + NADH  (cytosol)
   Genes: ADH7 or ADH5 or (ADH1C and ADH1A) or (ADH1A and ADH1B) or ADH4 or ADH1C or PTGR3 or ADH1A or ADH6 or ADHFE1 or ADH1B or PTGR3 or (ADH1B and ADH1C)

19. Propane-1,2-diol:NADP+ 1-oxidoreductase (PPDOy), EC 1.1.1
   H+ + D-Lactaldehyde + NADPH -> (R)-Propane-1,2-diol + NADP+  (cytosol)
   Genes: AKR7A2 or AKR1A1 or AKR1B1 or AKR1A1

20. Lactaldehyde dehydrogenase (LCADi), EC 1.2.1.22
   H2O + L-Lactaldehyde + NAD+ -> 2 H+ + L-Lactate + NADH  (cytosol)
   Genes: ALDH1A2 or ALDH3B1 or ALDH1A1 or ALDH1A2 or ALDH7A1 or ALDH1A2 or ALDH3B2 or ALDH3A2 or ALDH3A1 or ALDH1A3 or ALDH9A1

21. L-Lactate dehydrogenase, cytosolic/mitochondrial (L_LACDcm)
   2 Ferricytochrome c [mitochondria] + L-Lactate [cytosol] -> 2 Ferrocytochrome C [mitochondria] + 2 H+ [cytosol] + Pyruvate [cytosol]
   Genes: CYB5D1

22. Hydroxyacylglutathione hydrolase  mitochondrial (GLYOXm), EC 3.1.2.6
   H2O + (R)-S-Lactoylglutathione -> Reduced glutathione + H+ + D-Lactate  (mitochondria)
   Genes: HAGH

23. Methylglyoxal synthase (MGSA), EC 4.2.3.3
   Dihydroxyacetone phosphate -> Methylglyoxal + Phosphate  (cytosol)

24. Methyglyoxylate synthase 2 (from g3p) (MGSA2)
   Glyceraldehyde 3-phosphate -> Methylglyoxal + Phosphate  (cytosol)

25. Malic enzyme  NAD   mitochondrial (ME1m), EC 1.1.1.38, 1.1.1.39
   L-Malate + NAD+ -> CO2 + NADH + Pyruvate  (mitochondria)
   Genes: ME2

26. L-lactate dehydrogenase, mitochondria (LDH_Lm), EC 1.1.1.27
   L-Lactate + NAD+ <-> H+ + NADH + Pyruvate  (mitochondria)
   Genes: LDHA

27. Pyruvate carboxylase (PCm), EC 6.4.1.1
   ATP + Bicarbonate + Pyruvate -> ADP + H+ + Oxaloacetate + Phosphate  (mitochondria)
   Genes: PC or PC

28. Malic enzyme (NADP) (ME2), EC 1.1.1.40
   L-Malate + NADP+ -> CO2 + NADPH + Pyruvate  (cytosol)
   Genes: ME1

29. Malic enzyme  NADP   mitochondrial (ME2m), EC 1.1.1.40
   L-Malate + NADP+ -> CO2 + NADPH + Pyruvate  (mitochondria)
   Genes: ME3 or ME2

30. Lactaldehyde dehydrogenase, mitochondrial (LCADi_Dm), EC 1.2.1.3, 1.2.1.23
   H2O + D-Lactaldehyde + NAD+ -> 2 H+ + D-Lactate + NADH  (mitochondria)
   Genes: ALDH1B1 or ALDH6A1 or ALDH18A1 or ALDH2 or ALDH4A1 or ALDH5A1 or ALDH5A1 or ALDH4A1

31. Lactaldehyde dehydrogenase, mitochondrial (LCADm), EC 1.2.1.22
   H2O + L-Lactaldehyde + NAD+ -> 2 H+ + L-Lactate + NADH  (mitochondria)
   Genes: ALDH6A1 or ALDH1B1 or ALDH18A1 or ALDH4A1 or ALDH2 or ALDH5A1 or ALDH4A1 or ALDH5A1

Genes: ACOT12, CYP2E1, AKR1A1, AKR7A2, AKR1B1, ADH7, ADH5, ADH1C, ADH1A, ADH1B, ADH4, PTGR3, ADH6, ADHFE1, HAGHL, HAGH, GLO1, CYB5D1, GRHPR, ME2, ME1, ME3, ALDH1A2, ALDH3B1, ALDH1A1, ALDH7A1, ALDH3B2, ALDH3A2, ALDH3A1, ALDH1A3, ALDH9A1, ALDH1B1, ALDH6A1, ALDH18A1, ALDH2, ALDH4A1, ALDH5A1, LDHD, LDHA, PC